Organism: Homo sapiens

Regulation collected from pathway and interaction resources:
- RNF20 (E3 ubiquitin-protein ligase BRE1A) activates [this gene product] [HINT, IntAct, SPIKE; PMID 16307923, 19410543, 27569044, 30649429, 33961781, 35271311, 37633270, 38519511, 21362549]
- ATM (Serine-protein kinase ATM) activates [this gene product] [PhosphoSite, REACH, SIGNOR, Sparser, iPTMnet; PMID 17478428, 26184323, 33199825, 21362549, 21763684]
- ATR (Serine/threonine-protein kinase ATR) acts on [this gene product] [SPIKE; PMID 18077418]
- BIRC6+RPS27A complex activates [this gene product] [SIGNOR; PMID 34199813]
- BIRC6+UBA52 complex activates [this gene product] [SIGNOR; PMID 34199813]
- BIRC6+UBB complex activates [this gene product] [SIGNOR; PMID 34199813]
- BIRC6+UBC complex activates [this gene product] [SIGNOR; PMID 34199813]
- CDC73+CTR9+LEO1+PAF1+SKIC8 complex activates [this gene product] [SPIKE; PMID 16310392]
- RPS27A+UBE2A complex activates [this gene product] [SIGNOR; PMID 34199813]
- RPS27A+UBE2B complex activates [this gene product] [SIGNOR; PMID 34199813]
- RPS27A+UBE2C complex activates [this gene product] [SIGNOR; PMID 34199813]
- RPS27A+UBE2D1 complex activates [this gene product] [SIGNOR; PMID 34199813]
- RPS27A+UBE2D2 complex activates [this gene product] [SIGNOR; PMID 34199813]
- RPS27A+UBE2D3 complex activates [this gene product] [SIGNOR; PMID 34199813]
- RPS27A+UBE2D4 complex activates [this gene product] [SIGNOR; PMID 34199813]
- RPS27A+UBE2E1 complex activates [this gene product] [SIGNOR; PMID 34199813]
- RPS27A+UBE2E2 complex activates [this gene product] [SIGNOR; PMID 34199813]
- RPS27A+UBE2E3 complex activates [this gene product] [SIGNOR; PMID 34199813]
- RPS27A+UBE2G1 complex activates [this gene product] [SIGNOR; PMID 34199813]
- RPS27A+UBE2G2 complex activates [this gene product] [SIGNOR; PMID 34199813]
- RPS27A+UBE2H complex activates [this gene product] [SIGNOR; PMID 34199813]
- RPS27A+UBE2I complex activates [this gene product] [SIGNOR; PMID 34199813]
- RPS27A+UBE2J1 complex activates [this gene product] [SIGNOR; PMID 34199813]
- RPS27A+UBE2J2 complex activates [this gene product] [SIGNOR; PMID 34199813]
- RPS27A+UBE2K complex activates [this gene product] [SIGNOR; PMID 34199813]
- RPS27A+UBE2L3 complex activates [this gene product] [SIGNOR; PMID 34199813]
- RPS27A+UBE2L5 complex activates [this gene product] [SIGNOR; PMID 34199813]
- RPS27A+UBE2L6 complex activates [this gene product] [SIGNOR; PMID 34199813]
- RPS27A+UBE2M complex activates [this gene product] [SIGNOR; PMID 34199813]
- RPS27A+UBE2N complex activates [this gene product] [SIGNOR; PMID 34199813]
- RPS27A+UBE2NL complex activates [this gene product] [SIGNOR; PMID 34199813]
- RPS27A+UBE2Q1 complex activates [this gene product] [SIGNOR; PMID 34199813]
- RPS27A+UBE2Q2 complex activates [this gene product] [SIGNOR; PMID 34199813]
- RPS27A+UBE2R2 complex activates [this gene product] [SIGNOR; PMID 34199813]
- RPS27A+UBE2S complex activates [this gene product] [SIGNOR; PMID 34199813]
- RPS27A+UBE2T complex activates [this gene product] [SIGNOR; PMID 34199813]
- RPS27A+UBE2U complex activates [this gene product] [SIGNOR; PMID 34199813]
- RPS27A+UBE2V1 complex activates [this gene product] [SIGNOR; PMID 34199813]
- RPS27A+UBE2V2 complex activates [this gene product] [SIGNOR; PMID 34199813]
- RPS27A+UBE2W complex activates [this gene product] [SIGNOR; PMID 34199813]
- RPS27A+UBE2Z complex activates [this gene product] [SIGNOR; PMID 34199813]
- UBA52+UBE2A complex activates [this gene product] [SIGNOR; PMID 34199813]
- UBA52+UBE2B complex activates [this gene product] [SIGNOR; PMID 34199813]
- UBA52+UBE2C complex activates [this gene product] [SIGNOR; PMID 34199813]
- UBA52+UBE2D1 complex activates [this gene product] [SIGNOR; PMID 34199813]
- UBA52+UBE2D2 complex activates [this gene product] [SIGNOR; PMID 34199813]
- UBA52+UBE2D3 complex activates [this gene product] [SIGNOR; PMID 34199813]
- UBA52+UBE2D4 complex activates [this gene product] [SIGNOR; PMID 34199813]
- UBA52+UBE2E1 complex activates [this gene product] [SIGNOR; PMID 34199813]
- UBA52+UBE2E2 complex activates [this gene product] [SIGNOR; PMID 34199813]
- UBA52+UBE2E3 complex activates [this gene product] [SIGNOR; PMID 34199813]
- UBA52+UBE2G1 complex activates [this gene product] [SIGNOR; PMID 34199813]
- UBA52+UBE2G2 complex activates [this gene product] [SIGNOR; PMID 34199813]
- UBA52+UBE2H complex activates [this gene product] [SIGNOR; PMID 34199813]
- UBA52+UBE2I complex activates [this gene product] [SIGNOR; PMID 34199813]
- UBA52+UBE2J1 complex activates [this gene product] [SIGNOR; PMID 34199813]
- UBA52+UBE2J2 complex activates [this gene product] [SIGNOR; PMID 34199813]
- UBA52+UBE2K complex activates [this gene product] [SIGNOR; PMID 34199813]
- UBA52+UBE2L3 complex activates [this gene product] [SIGNOR; PMID 34199813]
- UBA52+UBE2L5 complex activates [this gene product] [SIGNOR; PMID 34199813]
- UBA52+UBE2L6 complex activates [this gene product] [SIGNOR; PMID 34199813]
- UBA52+UBE2M complex activates [this gene product] [SIGNOR; PMID 34199813]
- UBA52+UBE2N complex activates [this gene product] [SIGNOR; PMID 34199813]
- UBA52+UBE2NL complex activates [this gene product] [SIGNOR; PMID 34199813]
- UBA52+UBE2Q1 complex activates [this gene product] [SIGNOR; PMID 34199813]
- UBA52+UBE2Q2 complex activates [this gene product] [SIGNOR; PMID 34199813]
- UBA52+UBE2R2 complex activates [this gene product] [SIGNOR; PMID 34199813]
- UBA52+UBE2S complex activates [this gene product] [SIGNOR; PMID 34199813]
- UBA52+UBE2T complex activates [this gene product] [SIGNOR; PMID 34199813]
- UBA52+UBE2U complex activates [this gene product] [SIGNOR; PMID 34199813]
- UBA52+UBE2V1 complex activates [this gene product] [SIGNOR; PMID 34199813]
- UBA52+UBE2V2 complex activates [this gene product] [SIGNOR; PMID 34199813]
- UBA52+UBE2W complex activates [this gene product] [SIGNOR; PMID 34199813]
- UBA52+UBE2Z complex activates [this gene product] [SIGNOR; PMID 34199813]
- UBB+UBE2A complex activates [this gene product] [SIGNOR; PMID 34199813]
- UBB+UBE2B complex activates [this gene product] [SIGNOR; PMID 34199813]
- UBB+UBE2C complex activates [this gene product] [SIGNOR; PMID 34199813]
- UBB+UBE2D1 complex activates [this gene product] [SIGNOR; PMID 34199813]
- UBB+UBE2D2 complex activates [this gene product] [SIGNOR; PMID 34199813]
- UBB+UBE2D3 complex activates [this gene product] [SIGNOR; PMID 34199813]
- UBB+UBE2D4 complex activates [this gene product] [SIGNOR; PMID 34199813]
- UBB+UBE2E1 complex activates [this gene product] [SIGNOR; PMID 34199813]
- UBB+UBE2E2 complex activates [this gene product] [SIGNOR; PMID 34199813]
- UBB+UBE2E3 complex activates [this gene product] [SIGNOR; PMID 34199813]
- UBB+UBE2G1 complex activates [this gene product] [SIGNOR; PMID 34199813]
- UBB+UBE2G2 complex activates [this gene product] [SIGNOR; PMID 34199813]
- UBB+UBE2H complex activates [this gene product] [SIGNOR; PMID 34199813]
- UBB+UBE2I complex activates [this gene product] [SIGNOR; PMID 34199813]
- UBB+UBE2J1 complex activates [this gene product] [SIGNOR; PMID 34199813]
- UBB+UBE2J2 complex activates [this gene product] [SIGNOR; PMID 34199813]
- UBB+UBE2K complex activates [this gene product] [SIGNOR; PMID 34199813]
- UBB+UBE2L3 complex activates [this gene product] [SIGNOR; PMID 34199813]
- UBB+UBE2L5 complex activates [this gene product] [SIGNOR; PMID 34199813]
- UBB+UBE2L6 complex activates [this gene product] [SIGNOR; PMID 34199813]
- UBB+UBE2M complex activates [this gene product] [SIGNOR; PMID 34199813]
- UBB+UBE2N complex activates [this gene product] [SIGNOR; PMID 34199813]
- UBB+UBE2NL complex activates [this gene product] [SIGNOR; PMID 34199813]
- UBB+UBE2Q1 complex activates [this gene product] [SIGNOR; PMID 34199813]
- UBB+UBE2Q2 complex activates [this gene product] [SIGNOR; PMID 34199813]
- UBB+UBE2R2 complex activates [this gene product] [SIGNOR; PMID 34199813]
- UBB+UBE2S complex activates [this gene product] [SIGNOR; PMID 34199813]
- UBB+UBE2T complex activates [this gene product] [SIGNOR; PMID 34199813]
- UBB+UBE2U complex activates [this gene product] [SIGNOR; PMID 34199813]
- UBB+UBE2V1 complex activates [this gene product] [SIGNOR; PMID 34199813]
- UBB+UBE2V2 complex activates [this gene product] [SIGNOR; PMID 34199813]
- UBB+UBE2W complex activates [this gene product] [SIGNOR; PMID 34199813]
- UBB+UBE2Z complex activates [this gene product] [SIGNOR; PMID 34199813]
- UBC+UBE2A complex activates [this gene product] [SIGNOR; PMID 34199813]
- UBC+UBE2B complex activates [this gene product] [SIGNOR; PMID 34199813]
- UBC+UBE2C complex activates [this gene product] [SIGNOR; PMID 34199813]
- UBC+UBE2D1 complex activates [this gene product] [SIGNOR; PMID 34199813]
- UBC+UBE2D2 complex activates [this gene product] [SIGNOR; PMID 34199813]
- UBC+UBE2D3 complex activates [this gene product] [SIGNOR; PMID 34199813]
- UBC+UBE2D4 complex activates [this gene product] [SIGNOR; PMID 34199813]
- UBC+UBE2E1 complex activates [this gene product] [SIGNOR; PMID 34199813]
- UBC+UBE2E2 complex activates [this gene product] [SIGNOR; PMID 34199813]
- UBC+UBE2E3 complex activates [this gene product] [SIGNOR; PMID 34199813]
- UBC+UBE2G1 complex activates [this gene product] [SIGNOR; PMID 34199813]
- UBC+UBE2G2 complex activates [this gene product] [SIGNOR; PMID 34199813]
- UBC+UBE2H complex activates [this gene product] [SIGNOR; PMID 34199813]
- UBC+UBE2I complex activates [this gene product] [SIGNOR; PMID 34199813]
- UBC+UBE2J1 complex activates [this gene product] [SIGNOR; PMID 34199813]
- UBC+UBE2J2 complex activates [this gene product] [SIGNOR; PMID 34199813]
- UBC+UBE2K complex activates [this gene product] [SIGNOR; PMID 34199813]
- UBC+UBE2L3 complex activates [this gene product] [SIGNOR; PMID 34199813]
- UBC+UBE2L5 complex activates [this gene product] [SIGNOR; PMID 34199813]
- UBC+UBE2L6 complex activates [this gene product] [SIGNOR; PMID 34199813]
- UBC+UBE2M complex activates [this gene product] [SIGNOR; PMID 34199813]
- UBC+UBE2N complex activates [this gene product] [SIGNOR; PMID 34199813]
- UBC+UBE2NL complex activates [this gene product] [SIGNOR; PMID 34199813]
- UBC+UBE2Q1 complex activates [this gene product] [SIGNOR; PMID 34199813]
- UBC+UBE2Q2 complex activates [this gene product] [SIGNOR; PMID 34199813]
- UBC+UBE2R2 complex activates [this gene product] [SIGNOR; PMID 34199813]
- UBC+UBE2S complex activates [this gene product] [SIGNOR; PMID 34199813]
- UBC+UBE2T complex activates [this gene product] [SIGNOR; PMID 34199813]
- UBC+UBE2U complex activates [this gene product] [SIGNOR; PMID 34199813]
- UBC+UBE2V1 complex activates [this gene product] [SIGNOR; PMID 34199813]
- UBC+UBE2V2 complex activates [this gene product] [SIGNOR; PMID 34199813]
- UBC+UBE2W complex activates [this gene product] [SIGNOR; PMID 34199813]
- UBC+UBE2Z complex activates [this gene product] [SIGNOR; PMID 34199813]
- YY1 (Transcriptional repressor protein YY1) induces transcription of [this gene product] [DoRothEA-A, HOCOMOCO, JASPAR, ORegAnno, DoRothEA confidence A; PMID 22951020]
- Phosphorylation at Ser114 by ATM [PhosphoSite, REACH, SIGNOR, Sparser; PMID 26184323, 33199825, 21362549]
- Phosphorylation at Ser819 by ATM [PhosphoSite]
- Phosphorylation at Ser853 by ATM [PhosphoSite]
- Binding partners, no direction known: NCBP1 [HINT, HPRD, HuRI, IntAct, SPIKE; PMID 35271311, 16189514, 32296183]; RB1 [ELM, HPRD, LMPID, Lit-BM-17; PMID 10944455]; SFR1 [HINT, IntAct; PMID 33961781, 25416956]; TRIM51 [HPRD, SPIKE; PMID 16189514]; UBE2L6 [HPRD, SPIKE; PMID 12121982, 16189514]; ZNF451 [HPRD, SPIKE; PMID 16189514]

Intercellular roles and location: intracellular

Target: RNF40
Identifier: O75150
Protein name: E3 ubiquitin-protein ligase BRE1B